Pathway figure: Treatment of Classic Hairy Cell Leukemia: Targeting Minimal Residual Disease beyond Cladribine
Paper: Treatment of Classic Hairy Cell Leukemia: Targeting Minimal Residual Disease beyond Cladribine. Jan-Paul Bohn, et al. Cancers (Basel). 2022 Feb;14(4):956. PMC8869886, F1

Caption: BRAF-MEK-ERK signaling pathway in classic hairy cell leukemia and targets for therapeutic intervention. ERK-dependent negative feedback abrogates RTK-mediated RAS activation, making BRAF V600E a functional monomer.
